Organism: Escherichia coli K-12
EC: 4.2.1.126
Copies in the complex: 2

Function:
Involved in carbon-oxygen lyase activity. Specifically catalyzes the cleavage of the D-lactyl ether substituent of MurNAc 6-phosphate, producing GlcNAc 6- phosphate and D-lactate. Is required for growth on MurNAc as the sole source of carbon and energy. Together with AnmK, is also required for the utilization of anhydro-N-acetylmuramic acid (anhMurNAc) either imported from the medium or derived from its own cell wall murein, and thus plays a role in cell wall recycling.

Reactions catalysed:
N-Acetylmuramate 6-phosphate + Water <=> N-Acetyl-D-Glucosamine 6-Phosphate + D-Lactic acid
MurNAc-6-P + Gadodiamide => D-Lactic acid + N-Acetyl-D-Glucosamine 6-Phosphate
MurNAc-6-P + Water => D-Lactic acid + N-Acetyl-D-Glucosamine 6-Phosphate

Enzyme or complex: N-acetylmuramic acid 6-phosphate etherase (murQ, UniProt P76535)